One subsystem of Koduru2022 - Lactobacillus plantarum ATCC8014 (BioModels MODEL2210190006), a genome-scale metabolic model of Lactiplantibacillus plantarum: 31 reactions and 10 genes.

reaction | equation | compartment | EC | gene rule | PMID
fructose-1-phosphate kinase | ATP + D-Fructose 1-phosphate => ADP + D-Fructose 1,6-bisphosphate + H+ | cytoplasm | 2.7.1.56 | COBRAProtein248 | -
beta-fructofuranosidase | H2O + Sucrose 6-phosphate => D-Fructose + D-Glucose 6-phosphate | cytoplasm | 3.2.1.26 | COBRAProtein863 | -
alpha,alpha-trehalase | H2O + Trehalose => 2 D-Glucose | cytoplasm | 3.2.1.28 | COBRAProtein696 | -
maltose phosphorylase | Maltose + Phosphate <=> beta-D-Glucose 1-phosphate + D-Glucose | cytoplasm | 2.4.1.8 | COBRAProtein863 or COBRAProtein863 or COBRAProtein863 or COBRAProtein863 | -
alpha,alpha-Trehalose:orthophosphate beta-D-glucosyltransferase | Phosphate + Trehalose <=> D-Glucose + CPD-448 | cytoplasm | - | COBRAProtein863 or COBRAProtein863 or COBRAProtein863 | -
Trehalose-phosphatase | Phosphate + alpha,alpha-Trehalose 6-phosphate <=> glc-D-6-P + CPD-448 | cytoplasm | 3.1.3.12 | COBRAProtein863 or COBRAProtein863 or COBRAProtein863 or COBRAProtein863 | -
RXN0-5395 | H2O + 3-B-D-glycosylglucose <=> 2 D-Glucose | cytoplasm | - | COBRAProtein863 or COBRAProtein863 | -
Stachyose galactohydrolase | H2O + Stachyose => D-Galactose + 14 H+ + Raffinose | cytoplasm | - | COBRAProtein289 | -
invertase, cytoplasmic | H2O + Raffinose => D-Fructose + Melibiose | cytoplasm | 3.2.1.26 | COBRAProtein863 | -
1,4-beta-D-Glucan glucohydrolase | cellulose + 3 H2O => 4 D-Glucose | cytoplasm | 3.2.1.21 | COBRAProtein863 or COBRAProtein863 or COBRAProtein863 or COBRAProtein863 or COBRAProtein863 or COBRAProtein863 or COBRAProtein863 or COBRAProtein863 or COBRAProtein863 or COBRAProtein863 or COBRAProtein863 | -
1,4-alpha-D-Glucan glucanohydrolase | H2O + Starch => D-Glucose + Starch, structure 2 (1,6-{2[1,4-Glc], [1,4-Glc]}) | cytoplasm | 3.2.1.1 | COBRAProtein439 | -
oligo-1,6-glucosidase | H2O + Starch, structure 2 (1,6-{2[1,4-Glc], [1,4-Glc]}) => D-Glucose + Maltose | cytoplasm | 3.2.1.10 | COBRAProtein863 or COBRAProtein863 or COBRAProtein863 or COBRAProtein863 or COBRAProtein863 or COBRAProtein863 or COBRAProtein863 or COBRAProtein863 or COBRAProtein863 or COBRAProtein863 | -
alpha-glucosidase | H2O + Maltose => 2 D-Glucose | cytoplasm | 3.2.1.20 | COBRAProtein439 | -
exo alpha-glucosidase | H2O + Maltose => 2 D-Glucose | extracellular | 3.2.1.20 | COBRAProtein820 | -
trehalose 6 phosphate hydrolase | H2O + alpha,alpha-Trehalose 6-phosphate => D-Glucose 6-phosphate + D-Glucose | cytoplasm | 3.2.1.122, 3.2.1.93 | COBRAProtein863 or COBRAProtein863 or COBRAProtein863 or COBRAProtein863 or COBRAProtein863 or COBRAProtein863 or COBRAProtein863 or COBRAProtein863 or COBRAProtein863 or COBRAProtein863 | -
1 4 alpha glucan branching enzyme | 14glun => H2O + glygn1 | cytoplasm | - | COBRAProtein863 or COBRAProtein863 or COBRAProtein863 or COBRAProtein863 or COBRAProtein863 or COBRAProtein863 or COBRAProtein863 or COBRAProtein863 or COBRAProtein863 or COBRAProtein863 or COBRAProtein863 | -
glycogen phosphorylase | Phosphate + glygn1 => D-Glucose 1-phosphate | cytoplasm | 2.4.1.1 | COBRAProtein863 | -
glucose-1-phosphate adenylyltransferase | ATP + D-Glucose 1-phosphate + H+ => ADPglucose + Diphosphate | cytoplasm | 2.7.7.27 | COBRAProtein314 and COBRAProtein315 | -
glycogen synthase (ADPGlc) | ADPglucose => ADP + Glycogen + H+ | cytoplasm | 2.4.1.21 | COBRAProtein313 and COBRAProtein312 | -
1,4-alpha-glucan branching enzyme (glygn1 -> glygn2) | glygn1 => glygn2 | cytoplasm | - | COBRAProtein863 or COBRAProtein863 or COBRAProtein863 or COBRAProtein863 or COBRAProtein863 or COBRAProtein863 or COBRAProtein863 or COBRAProtein863 or COBRAProtein863 or COBRAProtein863 or COBRAProtein863 | -
N,N'-diacetylchitobiose synthase | H2O + chtn => chtbs | cytoplasm | - | COBRAProtein863 or COBRAProtein863 | -
levan hydrolase | H2O + levan => D-Fructose + Sucrose | cytoplasm | - | COBRAProtein863 or COBRAProtein863 | -
Sucrose hydrolyzing enzyme | H2O + Sucrose => D-Fructose + D-Glucose | cytoplasm | 2.4.1.10, 2.4.1.4, 2.4.1.9 | COBRAProtein863 | -
Sucrose glucosylmutase | Sucrose <=> CPD-230 | cytoplasm | - | COBRAProtein863 or COBRAProtein863 or COBRAProtein863 or COBRAProtein863 or COBRAProtein863 or COBRAProtein863 or COBRAProtein863 or COBRAProtein863 or COBRAProtein863 or COBRAProtein863 | -
O16G1lu | H2O + glygn4 => D-Glucose + glygn5 | cytoplasm | - | COBRAProtein863 or COBRAProtein863 or COBRAProtein863 or COBRAProtein863 or COBRAProtein863 or COBRAProtein863 or COBRAProtein863 or COBRAProtein863 or COBRAProtein863 or COBRAProtein863 | -
GLCNMLTHYD | H2O + strch1 => D-Glucose + Maltose | cytoplasm | - | COBRAProtein863 or COBRAProtein863 | -
NEOPUL | H2O + pullulan => panose | cytoplasm | - | COBRAProtein863 | -
CBGH | H2O + cellobiose => 2 B-glc-D | cytoplasm | - | COBRAProtein863 or COBRAProtein863 or COBRAProtein863 or COBRAProtein863 or COBRAProtein863 or COBRAProtein863 or COBRAProtein863 or COBRAProtein863 or COBRAProtein863 or COBRAProtein863 or COBRAProtein863 | -
ARMNASE | H2O + quercitrin => L-Rhamnose + quercetin | cytoplasm | - | COBRAProtein863 or COBRAProtein863 | -
cyclodextrinase | H2O + cyclodextrins => maltodextrins | cytoplasm | - | COBRAProtein863 or COBRAProtein863 or COBRAProtein863 or COBRAProtein863 or COBRAProtein863 or COBRAProtein863 or COBRAProtein863 or COBRAProtein863 or COBRAProtein863 or COBRAProtein863 | -
maltodextrinase | H2O + maltodextrins => D-Glucose + Maltose | cytoplasm | - | COBRAProtein863 or COBRAProtein863 | -

Genes: COBRAProtein248, COBRAProtein863, COBRAProtein313, COBRAProtein312, COBRAProtein314, COBRAProtein315, COBRAProtein439, COBRAProtein696, COBRAProtein289, COBRAProtein820

Subsystem: Starch and sucrose metabolism